Organism: Geotalea daltonii (strain DSM 22248 / JCM 15807 / FRC-32) (Geobacter daltonii)

Sub-pathway: protein N(6)-(lipoyl)lysine from octanoyl-[acyl-carrier-protein]
Step 2 of 2: Lipoyl synthase, gene lipA (Geob_1320), UniProt B9M4F4, EC 2.8.1.8
  [[Fe-S] cluster scaffold protein carrying a second [4Fe-4S](2+) cluster] + N(6)-octanoyl-L-lysyl-[protein] + 2 oxidized [2Fe-2S]-[ferredoxin] + 2 S-adenosyl-L-methionine + 4 H(+) = [[Fe-S] cluster scaffold protein] + N(6)-[(R)-dihydrolipoyl]-L-lysyl-[protein] + 4 Fe(3+) + 2 hydrogen sulfide + 2 5'-deoxyadenosine + 2 L-methionine + 2 reduced [2Fe-2S]-[ferredoxin] [RHEA:16585]
  Cofactors: [4Fe-4S] cluster
  Location: Cytoplasm
  Function: Catalyzes the radical-mediated insertion of two sulfur atoms into the C-6 and C-8 positions of the octanoyl moiety bound to the lipoyl domains of lipoate-dependent enzymes, thereby converting the octanoylated domains into lipoylated derivatives.
  Evidence for the pathway: by sequence model

Pathway: protein lipoylation via endogenous pathway (protein modification) in Geotalea daltonii (strain DSM 22248 / JCM 15807 / FRC-32) (Geobacter daltonii).
